TOM6 (SGD:S000005571)
Organism: Saccharomyces cerevisiae S288C
Type: Gene Ontology causal activity model

Annotated activities:
- CPX-336 has cyclin-dependent protein serine/threonine kinase activity; occurs in cytosol; part of alpha helical protein insertion into mitochondrial outer membrane (input TOM6); primary input TOM6 [PMID 25378463]
- TOM6 acts in protein import into mitochondrial matrix [PMID 9774667]
- TOM6 acts in protein-containing complex assembly (part of mitochondrial protein import pathway; output CPX-474) [PMID 25378463]
Other statements:
- TOM6 (contributes to transmembrane protein transporter activity) [PMID 7565772]
- TOM6 (located in mitochondrion) [PMID 16823961]
- TOM6 (located in mitochondrion) [PMID 24769239]
- TOM6 (part of mitochondrial outer membrane translocase complex) [PMID 7565772]
- TOM6 (part of mitochondrial outer membrane translocase complex) [PMID 9774667]